Regulator: ELAVL3
Type: protein
Organism: Homo sapiens
Identifier: Q14576
Protein name: ELAV-like protein 3

Targets:
1. ELAVL3 up-regulates the quantity of ADAM10 by post transcriptional regulation. PMID 19221430
2. ELAVL3 down-regulates the quantity of ANK3 by post transcriptional regulation. PMID 29614249